Reaction: beta-D-galactosyl-(1->3)-N-acetyl-D-galactosamine (MNXM5638) + [Protein]-L-serine (MNXM728740) = Peptide beta-D-galactosyl-(1->3)-N-acetyl-alpha-D-galactosaminyl-L-serine (MNXM730671) + H2O (WATER)
Mass and charge balanced.
Compounds:
- beta-D-galactosyl-(1->3)-N-acetyl-D-galactosamine (MNXM5638; chebi:546807), C14H25NO11, charge 0, SMILES CC(=O)N[C@H]1C(O)O[C@H](CO)[C@H](O)[C@@H]1O[C@@H]1O[C@H](CO)[C@H](O)[C@H](O)[C@H]1O
- [Protein]-L-serine (MNXM728740; keggC:C02189), C4H6N2O3*2, charge 0, SMILES [*]NC(=O)[C@H](CO)NC([*])=O
- Peptide beta-D-galactosyl-(1->3)-N-acetyl-alpha-D-galactosaminyl-L-serine (MNXM730671; keggC:C04776), C18H29N3O13*2, charge 0, SMILES [*]NC(=O)[C@H](CO[C@H]1O[C@H](CO)[C@H](O)[C@H](O[C@@H]2O[C@H](CO)[C@H](O)[C@H](O)[C@H]2O)[C@H]1NC(C)=O)NC([*])=O
- H2O (WATER; mnx:WATER), H2O, charge 0, SMILES [H]O[H]

The same reaction in each source database:
- KEGG: Peptide beta-D-galactosyl-(1->3)-N-acetyl-alpha-D-galactosaminyl-L-serine + H2O <=> beta-D-Galactosyl-(1->3)-N-acetyl-D-galactosamine + [Protein]-L-serine

Names: peptide-D-galactosyl-N-acetyl-alpha-D-galactosaminyl-L-serine D-galactosyl-N-acetyl-galactosaminohydrolase; endo-alpha-N-acetylgalactosaminidase
EC numbers: 3.2.1.97 (endo-alpha-N-acetylgalactosaminidase)
Source identifiers: KEGG R04527
MetaNetX MNXR148789
